Caption: Possible dual role of actin cytoskeleton in plant response to pathogens. (a) The widely-published scenario in which depolymerization of the actin cytoskeleton by treatment with latrunculin B or cytochalasin E leads to increased plant vulnerability to pathogens. Studies showing this phenomenon co-inoculated plants with a drug and pathogen. (b) The new alternative scenario for the role of the actin cytoskeleton proposed in this manuscript. Plants pretreated with latrunculin B or cytochalasin E before inoculation with a pathogen have time to activate the salicylic acid signalling pathway, resulting in increased resistance to the subsequently inoculated pathogens. latB = latrunculin B; cytE = cytochalasin E; SA = salicylic acid; ICS1 = isochorismate synthase 1; = fungi; = bacteria.
Paper: Actin depolymerization is able to increase plant resistance against pathogens via activation of salicylic acid signalling pathway. Hana Leontovyčová, et al. Sci Rep. 2019;9:10397. PMC6639534, F4
Pathway figure: Possible dual role of actin cytoskeleton in plant response to pathogens
